β-alanine biosynthesis IV

4 reactions in ModelSEED biochemistry, ordered through shared intermediates.

1. spermidine:oxygen oxidoreductase (spermidine-forming) (rxn13388): H2O + O2 + Spermine => H2O2 + Spermidine + 3-Aminopropanal. EC 1.5.3.16, 1.5.3.17
2. 3-aminopropanal:NAD+ oxidoreductase (rxn00653): H2O + NAD + 3-Aminopropanal => NADH + 2 H+ + beta-Alanine. EC 1.2.1.-, 1.2.1.19, 1.2.1.3, 1.2.1.5
3. RXN-6382.c (rxn24151): H2O + 3-Aminopropanal + NAD-P-OR-NOP <=> 2 H+ + beta-Alanine + NADH-P-OR-NOP. EC 1.2.1.3
4. RXN-6382.c.metaexp.NADP_NADPH (rxn24152): H2O + NADP + 3-Aminopropanal => NADPH + 2 H+ + beta-Alanine. EC 1.2.1.3

Classes: Other Amino Acid Biosynthesis; Amino Acid Biosynthesis